Reaction: Reduced acceptor + 2-phenylacetaldehyde + NH4(+) = 2-phenylethylamine + Acceptor + H2O
Not balanced or not checked.
Compounds:
- Reduced acceptor (MNXM1102419; keggC:C00030)
- 2-phenylacetaldehyde (MNXM473; chebi:16424), C8H8O, charge 0, SMILES O=CCC1=CC=CC=C1
- NH4(+) (MNXM729302; chebi:28938), H4N, charge 1, SMILES [H][N+]([H])([H])[H]
- 2-phenylethylamine (MNXM660; chebi:225237), C8H12N, charge 1, SMILES [NH3+]CCC1=CC=CC=C1
- Acceptor (MNXM8975; keggC:C00028)
- H2O (WATER; mnx:WATER), H2O, charge 0, SMILES [H]O[H]

The same reaction in each source database:
- KEGG: Phenethylamine + H2O + Acceptor <=> Phenylacetaldehyde + Ammonia + Reduced acceptor

Names: phenethylamine:(acceptor) oxidoreductase (deaminating); aralkylamine dehydrogenase (azurin)
EC numbers: 1.4.9.2 (aralkylamine dehydrogenase (azurin))
Source identifiers: KEGG R02612
MetaNetX MNXR189135
